A biochemical reaction

[Equation]
5-Methylcytosine + H2O <=> Thymine + Ammonia

[Compounds]
* H2O (C00001, H2O)
* Ammonia (C00014, NH3)
* Thymine (C00178, C5H6N2O2)
* 5-Methylcytosine (C02376, C5H7N3O)

[Substrate-product pairs]
* Thymine / 5-Methylcytosine (RC00514)

[Pathways]
* Pyrimidine metabolism (map00240)
* Metabolic pathways (map01100)

The reaction described above: 5-methylcytosine aminohydrolase
KEGG reaction R01411

[Enzymes]
* cytosine deaminase (EC 3.5.4.1)

[Orthologs]
* cytosine/creatinine deaminase (codA, K01485): E. coli codA
* cytosine/creatinine deaminase (FCY1, K03365): budding yeast FCY1

[Cross-references]
* RHEA: 30762
